MNXR205106: reaction in the MetaNetX namespace

Reaction: hexacosanoyl-CoA + sn-glycerol 3-phosphate = 1-Acylglycerol-3P-Hexacosa + CoA
Mass and charge balanced.

The same reaction in each source database:
- VMH HMR_0520: Hexacosanoyl-CoA (n-C26:0CoA) + Glycerol 3-phosphate => Coenzyme A + 1-Acylglycerol-3P-Hexacosa
